RCC1 (regulator of chromosome condensation 1)
Signalling relations curated in SPIKE. Organism: Homo sapiens.

Interacts with: H2AC18 (IP) [PMID 16189514]; RAN (IP) [PMID 1961752, 16189514]; FBLN2 (IP) [PMID 16713569]; TRAF6 (Y2H) [PMID 17145710, 17353931]; CSNK1A1 [PMID 12062430]; HLA-B (Y2H) [PMID 17145710, 17353931]; PTMA (IP) [PMID 16189514]; BCAR3 (Y2H) [PMID 17145710, 17353931]; RANBP3 (IP) [PMID 16189514]; PRKAB1 (Y2H) [PMID 17145710, 17353931]; KPNA3 (IP) [PMID 16713569]; XPO1 (Y2H) [PMID 11932251, 17145710]; TNIK (Y2H) [PMID 17145710]